A lipid-related gene of Saccharomyces cerevisiae S288c (LIPID MAPS Proteome Database).

EC Number: 6.2.1.5
Catalytic Activity: ATP + succinate + CoA = ADP + phosphate + succinyl-CoA
Catalytic Activity: ATP + succinate + CoA = ADP + phosphate + succinyl-CoA. {ECO:0000269 PubMed:9874242}.
Pathway: Carbohydrate metabolism; tricarboxylic acid cycle; succinate from succinyl-CoA (ligase route): step 1/1.
Similarity: Belongs to the succinate/malate CoA ligase beta subunit family
Similarity: Belongs to the succinate/malate CoA ligase beta subunit family. {ECO:0000305}.
Similarity: Contains 1 ATP-grasp domain
Similarity: Contains 1 ATP-grasp domain. {ECO:0000305}.
Subcellular Location: Mitochondrion .
Subcellular Location: Mitochondrion {ECO:0000250}.
Subunit: Heterodimer of an alpha and a beta subunit
Subunit: Heterodimer of an alpha and a beta subunit. {ECO:0000250}.
KEGG pathways: Biosynthesis of secondary metabolites; Carbon metabolism; Citrate cycle, second carbon oxidation, 2-oxoglutarate => oxaloacetate; Citrate cycle (TCA cycle); Citrate cycle (TCA cycle, Krebs cycle); Metabolic pathways; Propanoate metabolism
BioCyc pathways: itaconate degradation; Y-YEASTTCA cycle, aerobic respiration
Reactome pathways: Citric acid cycle (TCA cycle); Metabolism; Pyruvate metabolism and Citric Acid (TCA) cycle; The citric acid (TCA) cycle and respiratory electron transport
GO function: ATP binding (IEA); succinate-CoA ligase (ADP-forming) activity (IDA)
GO process: succinyl-CoA metabolic process (IDA); tricarboxylic acid cycle (TAS)
GO component: mitochondrion (IDA)
Domains: ATP-citrate lyase/succinyl-CoA ligase; ATP-grasp fold, subdomain 1; ATP-grasp fold, subdomain 2; ATP-grasp fold, succinyl-CoA synthetase-type; Succinyl-CoA synthetase, beta subunit; Succinyl-CoA synthetase, beta subunit, conserved site; Succinyl-CoA synthetase-like

Together, these records describe LSC2, succinate--CoA ligase (GDP-forming) subunit beta (Saccharomyces cerevisiae S288c).